Organism: Homo sapiens
Source: UniProt tissue, tissue

Members (2):
SGK3, ZFHX3

Category: ER-positive breast tumors than ER-negative breast tumors